ACSL3: pathway-derived functional interactions
Reactome functional interaction network. Organism: Homo sapiens.

ACSL3 is acted on by [expression control] SREBF1.